Curated chemical-gene interactions, Comparative Toxicogenomics Database
Organism: Rattus norvegicus

The compound results in decreased expression of mRNA:
- Kcnc1, Kcnc2, Pvalb (PMID 18775767)
- Fos (PMID 7534335)

The compound results in decreased expression of protein:
- Fos (PMID 7534335)
- Kcnc2 (PMID 18775767)

The compound results in increased localization of protein:
- Gria1, Gria2 (PMID 19674091)

The compound results in decreased activity of protein:
- Scn2a (PMID 22972919)
- Scn5a (PMID 17978865)

Interactions in context:
- the compound inhibits the reaction [Tetrachlorodibenzodioxin promotes the reaction [AHR protein binds to CYP1A1 promoter]] (PMID 17973980)
- the compound inhibits the reaction [decamethrin results in increased expression of BDNF mRNA] (PMID 16166269)
- the compound inhibits the reaction [Veratridine results in increased expression of BDNF mRNA] (PMID 16166269)
- the compound inhibits the reaction [Tetrachlorodibenzodioxin affects the localization of CAMK4 protein] (PMID 17973980)
- the compound inhibits the reaction [[3-(4-hydroxy-2-methoxybenzylidene)anabaseine co-treated with 5-hydroxyindole] results in increased activity of CHRNA7 protein] (PMID 18321476)
- the compound inhibits the reaction [Tetrachlorodibenzodioxin promotes the reaction [CREB1 protein binds to CYP1A1 promoter]] (PMID 17973980)
- [Bupivacaine co-treated with the compound co-treated with Dexamethasone] results in decreased expression of CYP3A9 mRNA (PMID 22341215)
- [Bupivacaine co-treated with the compound co-treated with Dexamethasone] results in decreased expression of ENTPD4 mRNA (PMID 22341215)
- [Lead co-treated with the compound] results in increased expression of [GRIA1 protein binds to GRIA2 protein] (PMID 29939358)
- the compound inhibits the reaction [4-OH-2',3,3',4',5'-pentachlorobiphenyl results in increased expression of JUN protein] (PMID 16300829)
- the compound inhibits the reaction [Bmk NT1 toxin, Buthus martensii Karsch results in increased phosphorylation of MAPK1 protein] (PMID 30940546)
- the compound inhibits the reaction [Bmk NT1 toxin, Buthus martensii Karsch results in increased phosphorylation of MAPK3 protein] (PMID 30940546)
- the compound inhibits the reaction [Veratridine results in increased expression of NPY mRNA] (PMID 2233698)
- [Bupivacaine co-treated with the compound co-treated with Dexamethasone] results in decreased expression of PRKCB mRNA (PMID 22341215)
- the compound results in decreased activity of [SCN2A protein binds to SCN1B protein] (PMID 9236205)
- the compound results in decreased activity of [SCN8A protein binds to SCN1B protein binds to SCN2B protein] (PMID 21983428)
- the compound inhibits the reaction [Potassium Chloride results in increased secretion of SCT protein] (PMID 15963647, 16888165)

Effects on cell and tissue processes:
- [Carbamazepine co-treated with the compound] results in decreased action potential initiation, in Cerebral Cortex, Neurons, Cells, Cultured (PMID 36375636)
- [Chloroquine co-treated with the compound] results in decreased action potential initiation, in Cerebral Cortex, Neurons, Cells, Cultured (PMID 36375636)
- [Flecainide co-treated with the compound] results in decreased action potential initiation, in Cerebral Cortex, Neurons, Cells, Cultured (PMID 36375636)
- [Fluoxetine co-treated with the compound] results in decreased action potential initiation, in Cerebral Cortex, Neurons, Cells, Cultured (PMID 36375636)
- [Lamotrigine co-treated with the compound] results in decreased action potential initiation, in Cerebral Cortex, Neurons, Cells, Cultured (PMID 36375636)
- [Lidocaine co-treated with the compound] results in decreased action potential initiation, in Cerebral Cortex, Neurons, Cells, Cultured (PMID 36375636)
- [Mexiletine co-treated with the compound] results in decreased action potential initiation, in Cerebral Cortex, Neurons, Cells, Cultured (PMID 36375636)
- [Riluzole co-treated with the compound] results in decreased action potential initiation, in Cerebral Cortex, Neurons, Cells, Cultured (PMID 36375636)
- the compound results in decreased action potential initiation, in Cerebral Cortex, Neurons, Cells, Cultured (PMID 36375636)
- [Valproic Acid co-treated with the compound] results in decreased action potential initiation, in Cerebral Cortex, Neurons, Cells, Cultured (PMID 36375636)
- the compound inhibits the reaction [Scorpion Venoms results in increased calcium ion import across plasma membrane], in Hippocampus, Cells, Cultured (PMID 27544632)
- the compound inhibits the reaction [[Histamine co-treated with Magnesium deficiency] results in increased cell death], in Hippocampus, Neurons, Cells, Cultured (PMID 11145977)
- the compound inhibits the reaction [Levodopa results in increased cell death], in Corpus Striatum, Neurons, Cells, Cultured (PMID 9383020)
- the compound inhibits the reaction [Scorpion Venoms results in increased cell death], in Cerebellum, Neurons, Cells, Cultured (PMID 27318804)
- the compound results in decreased cell death, in Hypothalamus, Neurons, Cells, Cultured (PMID 8884763)
- the compound inhibits the reaction [Magnesium affects cellular calcium ion homeostasis], in Hippocampus, Neurons, Cells, Cultured (PMID 27262380)
- the compound inhibits the reaction [[Botulinum Toxins, Type A results in increased cellular response to molecule of bacterial origin] which results in increased uptake of Botulinum Toxins, Type A], in Embryo, Mammalian, Cerebral Cortex, Neurons, Cells, Cultured (PMID 32088326)
- [Riluzole co-treated with the compound] results in decreased chemical synaptic transmission, in Hypoglossal Nerve, Motor Neurons (PMID 8719800)
- the compound results in decreased chemical synaptic transmission, in Cerebral Cortex, Cells, Cultured (PMID 28192153)
- 4-Aminopyridine inhibits the reaction [the compound inhibits the reaction [Rhodopsin results in increased evoked excitatory postsynaptic potential]], in Dorsal Raphe Nucleus, Serotonergic Neurons (PMID 27114535)
- 4-Aminopyridine inhibits the reaction [the compound inhibits the reaction [Rhodopsin results in increased evoked excitatory postsynaptic potential]], in Dorsal Raphe Nucleus, GABAergic Neurons (PMID 27114535)
- the compound inhibits the reaction [Rhodopsin results in increased evoked excitatory postsynaptic potential], in Dorsal Raphe Nucleus, Serotonergic Neurons (PMID 27114535)
- the compound inhibits the reaction [Rhodopsin results in increased evoked excitatory postsynaptic potential], in Dorsal Raphe Nucleus, GABAergic Neurons (PMID 27114535)
- the compound inhibits the reaction [Norepinephrine results in increased excitatory postsynaptic potential], in Prefrontal Cortex, Pyramidal Cells (PMID 10078993)
- the compound results in decreased excitatory postsynaptic potential, in Somatosensory Cortex, Pyramidal Cells (PMID 8385746)
- the compound inhibits the reaction [Nicotine results in increased inhibitory postsynaptic potential], in Posterior Horn Cells (PMID 15649448)
- the compound results in decreased inhibitory postsynaptic potential, in Spinal Cord, Autonomic Fibers, Preganglionic (PMID 2677319)
- 4-Aminopyridine inhibits the reaction [the compound inhibits the reaction [[Rhodopsin results in increased positive regulation of action potential] which results in increased inorganic cation import across plasma membrane]], in Dorsal Raphe Nucleus, Serotonergic Neurons (PMID 27114535)
- the compound inhibits the reaction [[Rhodopsin results in increased positive regulation of action potential] which results in increased inorganic cation import across plasma membrane], in Dorsal Raphe Nucleus, Serotonergic Neurons (PMID 27114535)
- the compound inhibits the reaction [[Rhodopsin results in increased positive regulation of action potential] which results in increased inorganic cation import across plasma membrane], in Dorsal Raphe Nucleus, GABAergic Neurons (PMID 27114535)
- the compound inhibits the reaction [ginsenoside Re affects intestine smooth muscle contraction], in Jejunum (PMID 24658813)
- [1-Methyl-4-phenylpyridinium co-treated with the compound] results in increased membrane hyperpolarization, in Substantia Nigra, Pars Compacta, Dopaminergic Neurons (PMID 25193392)
- the compound results in decreased monoatomic ion transport, in Central Nervous System, Neurons, Cells, Cultured (PMID 8884763)
- the compound results in increased negative regulation of voltage-gated sodium channel activity, in Dorsal Raphe Nucleus (PMID 27114535)
- the compound results in increased negative regulation of voltage-gated sodium channel activity, in Prefrontal Cortex (PMID 27114535)
- 4-Aminopyridine inhibits the reaction [the compound inhibits the reaction [Rhodopsin results in increased positive regulation of action potential]], in Prefrontal Cortex, Pyramidal Cells (PMID 27114535)
- the compound inhibits the reaction [Rhodopsin results in increased positive regulation of action potential], in Prefrontal Cortex, Pyramidal Cells (PMID 27114535)
- 4-Aminopyridine inhibits the reaction [the compound inhibits the reaction [Rhodopsin results in increased positive regulation of inhibitory postsynaptic potential]], in Dorsal Raphe Nucleus, Serotonergic Neurons (PMID 27114535)
- the compound inhibits the reaction [Rhodopsin results in increased positive regulation of inhibitory postsynaptic potential], in Dorsal Raphe Nucleus, Serotonergic Neurons (PMID 27114535)
- the compound results in decreased regulation of heart rate, in Heart Atria (PMID 16368090)
- the compound affects regulation of membrane potential, in Urinary Bladder, Neurons, Afferent, Cells, Cultured (PMID 11431511)
- [Lead co-treated with the compound] affects regulation of synaptic plasticity by chemical substance, in Hippocampus, Neurons, Cells, Cultured (PMID 29939358)
- the compound inhibits the reaction [Scorpion Venoms results in increased sodium ion import across plasma membrane], in Cerebellum, Neurons, Cells, Cultured (PMID 27318804)
- [the compound co-treated with 2-Amino-5-phosphonovalerate] inhibits the reaction [sodium cyanate results in increased synaptic transmission, glutamatergic], in Spinal Cord, Neurons, Cells, Cultured (PMID 39608576)
- the compound inhibits the reaction [rutecarpine results in increased transepithelial chloride transport], in Colon, Intestinal Mucosa (PMID 18187619)

Compound: Tetrodotoxin (MeSH D013779)
